angiogenesis enabled by cep41 (D. rerio)
GO-CAM causal activity model. Organism: Danio rerio.

Activities:
1. activity of cep41 [mutant phenotype: PMID 31885126]
   is causally upstream of or within angiogenesis [mutant phenotype: PMID 31885126]

2. activity of cep41 [mutant phenotype: PMID 31885126]
   is causally upstream of or within cilium assembly [mutant phenotype: PMID 31885126]
Other statements:
- angiogenesis
- cep41
- cilium assembly
- molecular_function

Gene products: cep41